A KEGG ortholog group

## Pathways
Biosynthesis of enediyne antibiotics (map01059)
Metabolic pathways (map01100)
Biosynthesis of secondary metabolites (map01110)

## Modules
9-membered enediyne core biosynthesis, malonyl-CoA => 3-hydroxyhexadeca-4,6,8,10,12,14-hexaenoyl-ACP => 9-membered enediyne core (M00824)

## Functional classification
KEGG Orthology (KO) > Brite Hierarchies > Protein families: metabolism > Polyketide biosynthesis proteins
Polyketide biosynthesis proteins > Polyketide tailoring proteins > Others

The ortholog described above: enediyne biosynthesis protein E7
KEGG ortholog K21164
Symbol: sgcE7, ncsE7, kedE7

## Cross-references
COG: COG2124

## References
Liu W et al. Biosynthesis of the enediyne antitumor antibiotic C-1027. Science 297:1170-3 (2002) PMID:12183628 [sgcE7]
Liu W et al. The neocarzinostatin biosynthetic gene cluster from Streptomyces carzinostaticus ATCC 15944 involving two iterative type I polyketide synthases. Chem Biol 12:293-302 (2005) PMID:15797213 [ncsE7]
Lohman JR et al. Cloning and sequencing of the kedarcidin biosynthetic gene cluster from Streptoalloteichus sp. ATCC 53650 revealing new insights into biosynthesis of the enediyne family of antitumor antibiotics. Mol Biosyst 9:478-91 (2013) PMID:23360970 [kedE7]
